One subsystem of Salb-GEM, a genome-scale metabolic model of Streptomyces albus J1074: 8 reactions and 6 genes.
The model file names no subsystems; reactions are grouped by the subsystem or pathway that their identifiers have in BiGG, VMH, KEGG or MetaCyc, so a group may be only a fragment of its pathway.

reaction | equation | compartment | EC | gene rule | PMID
agmatine deiminase | Agmatine + H2O => N-Carbamoylputrescine + Ammonium | cytoplasm | 3.5.3.12 | XNR_1301 | -
allantoinase | Allantoin + H2O => Allantoate + H+ | cytoplasm | 3.5.2.5 | XNR_0565 | -
allantoate amidohydrolase | Allantoate + H2O + 2 H+ => CO2 + Ammonium + (S)-Ureidoglycine | cytoplasm | - | XNR_1970 | -
allophanate hydrolase | urea-1-carboxylate + H2O + 3 H+ => 2 CO2 + 2 Ammonium | cytoplasm | 3.5.1.54 | XNR_5763 | -
nitric oxide dioxygenase | Nicotinamide adenine dinucleotide - reduced + 2 Nitric oxide + 2 O2 => H+ + Nicotinamide adenine dinucleotide + 2 Nitrate | cytoplasm | 1.14.12.17 | XNR_1556 | -
nitric oxide dioxygenase | Nicotinamide adenine dinucleotide phosphate - reduced + 2 Nitric oxide + 2 O2 => H+ + Nicotinamide adenine dinucleotide phosphate + 2 Nitrate | cytoplasm | 1.14.12.17 | XNR_1556 | -
nitrite/sulphite reductase | 6 Reduced ferredoxin + 8 H+ + Nitrite => 6 Oxidized ferredoxin + 2 H2O + Ammonium | cytoplasm | 1.7.7.1 | XNR_0710 | -
Carbamate deaminase | Carbamate <=> CO2 + Ammonium | cytoplasm | 3.5.1.110, 4.2.1.104 | - | -

Genes: XNR_1301, XNR_1970, XNR_0565, XNR_5763, XNR_1556, XNR_0710

Subsystem: Nitrogen metabolism